# Other;SLC;SLC1
Organism: Homo sapiens
Source: Surfaceome, subclasses

Members (7):
- SLC1A1, SLC1A2, SLC1A3, SLC1A4, SLC1A5, SLC1A6, SLC1A7